Curated chemical-gene interactions, Comparative Toxicogenomics Database
Organism: Mammalia

Interactions in context:
- IP6K1 protein affects the metabolism of the compound (PMID 18355727)
- IP6K2 protein affects the metabolism of the compound (PMID 18355727)
- IP6K3 protein affects the metabolism of the compound (PMID 18355727)

Compound: Phytic Acid (MeSH D010833)
